Curated chemical-gene interactions, Comparative Toxicogenomics Database
Organism: Mus musculus

Interactions in context:
- [the compound co-treated with Trichloroethylene] results in increased expression of ICAM1 protein (PMID 31068537)
- [the compound co-treated with Trichloroethylene] results in decreased expression of NOS3 protein (PMID 31068537)
- [the compound co-treated with Trichloroethylene] results in increased expression of SELE protein (PMID 31068537)
- [the compound co-treated with Trichloroethylene] results in increased expression of VCAM1 protein (PMID 31068537)

Effects on cell and tissue processes:
- [the compound co-treated with Trichloroethylene] results in increased lipid catabolic process, in Kidney (PMID 31068537)
- [[the compound co-treated with Trichloroethylene] results in increased lipid catabolic process] which results in increased abundance of Malondialdehyde, in Kidney (PMID 31068537)
- [the compound co-treated with Trichloroethylene] results in decreased nitric oxide biosynthetic process, in Kidney (PMID 31068537)
- [the compound co-treated with Trichloroethylene] results in decreased nitric-oxide synthase biosynthetic process, in Kidney (PMID 31068537)
- [the compound co-treated with Trichloroethylene] results in increased sensitization, in Skin (PMID 31068537)

Compound: TEMPOL-H (MeSH C505333)
